Organism: Homo sapiens
Source: DisGeNet, disease

Members (7):
- ANO3, GABRG2, IMPA2, SCN1A, SCN1B, SCN2A, STX1B

Category: Seizure, Febrile, Complex